Relations of Homo sapiens MIR31 in Comparative Toxicogenomics Database, through Pathway Commons
Gene-to-gene relations here were derived automatically, often by joining two papers through a shared chemical. They need not mean that one gene acts on the other.

MIR31 controls expression of CYP2C18 [PMID 28193462]; SATB2 [PMID 29603397]; SFRP1 [PMID 28193462]; WIF1 [PMID 28193462].
MIR31 is affected by Aroclor 1254 [PMID 27481218]; Lactic Acid [PMID 30851411]; arsenite(3-) [PMID 22728250]; hydrogen peroxide [PMID 26339600]; microcystin-LR [PMID 29518473]; rifampicin [PMID 24552687]; sodium arsenite [PMID 28972549, 29207610, 29603397, 34032870]; sporidesmin A [PMID 28193462].